Kinetic measurements of one enzymatic reaction
Drosophila melanogaster: DNA topoisomerase (ATP-hydrolysing) (EC 5.6.2.2).
  forward direction; rate law Michaelis-Menten; pH 7.9, 30 °C; Km(negatively supercoiled circular DNA) 0.0002 M, concentration(negatively supercoiled circular DNA) 2.3e-05 to 0.0012 M, concentration(Mg2+) 0.005 M, kcat 0.105 s^-1, concentration(ATP) 0.001 M
  forward direction; rate law Michaelis-Menten; pH 7.9, 30 °C; concentration(ATP) 0.001 M, Km(negatively supercoiled circular DNA) 0.00014 M, concentration(Mg2+) 0.005 M, concentration(negatively supercoiled circular DNA) 2.3e-05 to 0.0012 M
  forward direction; rate law Michaelis-Menten; pH 7.9, 30 °C; Km(ATP) 0.00028 M, concentration(Mg2+) 0.005 M, concentration(negatively supercoiled circular DNA) 4.6e-05 M, concentration(ATP) 0.0001 to 0.0015 M
  forward direction; rate law Inhibition; pH 7.9, 30 °C; Ki(Coumermycin A1) 1e-05 M, concentration(negatively supercoiled circular DNA) 4.6e-05 M, concentration(ATP) 0.001 M, concentration(Mg2+) 0.005 M
  forward direction; rate law Inhibition; pH 7.9, 30 °C; concentration(ATP) 0.001 M, concentration(negatively supercoiled circular DNA) 4.6e-05 M, Ki(Novobiocin) 0.00021 M, concentration(Mg2+) 0.005 M
  forward direction; rate law Inhibition; pH 7.9, 30 °C; concentration(ATP) 0.001 M, concentration(negatively supercoiled circular DNA) 4.6e-05 M, Ki(Oxolinic acid) 0.0013 M, concentration(Mg2+) 0.005 M
  forward direction; rate law Inhibition; pH 7.9, 30 °C; concentration(Mg2+) 0.005 M, Ki(Nalidixic acid) 0.0027 M, concentration(ATP) 0.001 M, concentration(negatively supercoiled circular DNA) 4.6e-05 M
  forward direction; rate law Inhibition; pH 7.9, 30 °C; concentration(Mg2+) 0.005 M, concentration(ATP) 0.001 M, concentration(negatively supercoiled circular DNA) 4.6e-05 M, Ki(Adenylyl imidodiphosphate) 1e-05 M
  forward direction; rate law Inhibition; pH 7.9, 30 °C; concentration(Mg2+) 0.005 M, concentration(negatively supercoiled circular DNA) 4.6e-05 M, concentration(ATP) 0.001 M, Ki(beta,gamma-Methylene ATP) 0.00014 M
  forward direction; rate law Inhibition; pH 7.9, 30 °C; concentration(Mg2+) 0.005 M, concentration(ATP) 0.001 M, concentration(negatively supercoiled circular DNA) 4.6e-05 M, Ki(alpha,beta-Methylene ATP) 0.0012 M
  forward direction; rate law Product inhibition; pH 7.9, 30 °C; concentration(ATP) 0.001 M, Ki(ADP) 0.00012 M, concentration(Mg2+) 0.005 M, concentration(negatively supercoiled circular DNA) 4.6e-05 M
  forward direction; rate law Inhibition; pH 7.9, 30 °C; concentration(Mg2+) 0.005 M, Ki(ITP) 0.00036 M, concentration(negatively supercoiled circular DNA) 4.6e-05 M, concentration(ATP) 0.001 M
  forward direction; rate law Inhibition; pH 7.9, 30 °C; concentration(negatively supercoiled circular DNA) 4.6e-05 M, concentration(ATP) 0.001 M, Ki(CTP) 0.0001 M, concentration(Mg2+) 0.005 M
  forward direction; rate law Inhibition; pH 7.9, 30 °C; concentration(ATP) 0.001 M, Ki(UTP) 0.0015 M, concentration(negatively supercoiled circular DNA) 4.6e-05 M, concentration(Mg2+) 0.005 M
  forward direction; rate law Inhibition; pH 7.9, 30 °C; concentration(Mg2+) 0.005 M, concentration(ATP) 0.001 M, concentration(negatively supercoiled circular DNA) 4.6e-05 M, Ki(Triphosphate) 0.0014 M
  forward direction; rate law Inhibition; pH 7.9, 30 °C; concentration(Mg2+) 0.005 M, Ki(Diphosphate) 0.002 M, concentration(ATP) 0.001 M, concentration(negatively supercoiled circular DNA) 4.6e-05 M
  forward direction; rate law Inhibition; pH 7.9, 30 °C; concentration(Mg2+) 0.005 M, Ki(Imidodiphosphate) 0.0015 M, concentration(ATP) 0.001 M, concentration(negatively supercoiled circular DNA) 4.6e-05 M
  forward direction; rate law Inhibition; pH 7.9, 30 °C; concentration(ATP) 0.001 M, concentration(Mg2+) 0.005 M, Ki(Single-stranded DNA) 8e-07 M, concentration(negatively supercoiled circular DNA) 4.6e-05 M
  forward direction; rate law Inhibition; pH 7.9, 30 °C; concentration(ATP) 0.001 M, concentration(negatively supercoiled circular DNA) 4.6e-05 M, Ki(Single-stranded DNA) 9e-07 M, concentration(Mg2+) 0.005 M
  forward direction; rate law Michaelis-Menten; pH 7.9, 30 °C; concentration(Mg2+) 0.005 M, concentration(negatively supercoiled circular DNA) 2.3e-05 to 0.0012 M, kcat 0.1083 s^-1, concentration(ATP) 0.001 M
  forward direction; rate law Michaelis-Menten; pH 7.9, 30 °C; concentration(ATP) 0.001 M, concentration(negatively supercoiled circular DNA) 2.3e-05 to 0.0012 M, kcat 0.1017 s^-1, concentration(Mg2+) 0.005 M
Drosophila melanogaster: DNA topoisomerase (ATP-hydrolysing) (EC 5.6.2.2), Top2 (P15348). Source: DNA topoisomerase II from Drosophila melanogaster. Relaxation of supercoiled DNA (PMID 6308011).
  forward direction; inhibited by Adenosine 5-O-(3-thiotriphosphate); cofactor Mg2+; rate law Inhibition; pH 7.9, 30 °C; concentration(ATP) 0.001 M, Ki(Adenosine 5-O-(3-thiotriphosphate)) 8e-06 M, concentration(negatively supercoiled circular DNA) 4.6e-05 M, concentration(Mg2+) 0.005 M

Reaction: ATP + negatively supercoiled circular DNA <-> ADP + Phosphate + relaxed circular DNA (SABIO-RK)
MetaNetX Reaction: MNXR172894